ROLES OF THE RAF/MEK/ERK PATHWAY IN CELL GROWTH, MALIGNANT TRANSFORMATION AND DRUG RESISTANCE
ROLES OF THE RAF/MEK/ERK PATHWAY IN CELL GROWTH, MALIGNANT TRANSFORMATION AND DRUG RESISTANCE. James A. McCubrey, et al. Biochim Biophys Acta. ;1773(8):1263-1284. PMC2696318, F6

PTEN deletion results in Akt activation. Akt activation can result in the phosphorylation and inactivation of Raf. This decrease in downstream MEK and ERK activation may lead to the loss of differentiation or senescence. Lack of Raf activation blocks p21Cip1 activation which may result in cell cycle progression. Akt activation can also result in the phosphorylation and inactivation of p21Cip1 and Foxo3a. Fox3a normally leads to the transcription of p27zlip1 and Puma which can act to inhibit cell cycle progression and promote apoptosis. Phosphorylated Foxo3a results in the suppression of p27kip1 and Puma transcription. Dotted lines indicate indirect pathways.

Text mining of the figure suggests these Homo sapiens genes: PTEN, MDM2, CDK6, CDK4
